Candidate Homo sapiens genes, from OCR of the figure and alias matching: NOTCH3, NFAT5, PPP3CA, NFATC4, PPP3R2, NFATC1, PROX1, PPP3CC, PPP3R1, NFATC3, NOTCH4, NOTCH2, NOTCH1, PPP3CB, NFATC2

Caption: Prox1 is expressed in mature slow muscle fibres, where it regulates NFAT signalling and muscle fibre type gene programs. Prox1 is also expressed in satellite cells, where it interacts with Notch signalling pathway, and it is essential for myoblast differentiation.
Paper: The transcription factor Prox1 is essential for satellite cell differentiation and muscle fibre-type regulation. Riikka Kivelä, et al. Nat Commun. 2016;7:13124. PMC5064023, Figure 8
Pathway figure: The transcription factor Prox1 is essential for satellite cell differentiation and muscle fibre-type regulation.
